Elafibranor on alcohol-associated liver disease in mice
Elafibranor alleviates alcohol-related liver fibrosis by restoring intestinal barrier function. Yu-Qi Sun, et al. World J Gastroenterol. 2024 Nov 21;30(43). PMC11572637, F1

Effects of elafibranor on alcohol-associated liver disease in mice. Elafibranor (EFN) activates peroxisome proliferator-activated receptor α (PPARα), inhibiting liver fibrosis in alcoholic liver disease through four primary mechanisms. First, it increases the expression of phospholipase A2 and cyclooxygenase-2, promoting lipid breakdown and fatty acid oxidation. Second, it enhances hepatocyte autophagy and increases antioxidant activity, specifically, superoxide dismutase 1 and catalase, thereby preventing hepatocyte apoptosis. Third, EFN reduces extracellular matrix production by regulating the activity of matrix metalloproteinases and tissue inhibitors of metalloproteinases. Finally, it suppresses macrophage activation by inhibiting the lipopolysaccharide/Toll-like receptor 4 signaling pathway. Moreover, PPARδ activation improves intestinal permeability by preventing intestinal epithelial cell apoptosis and promoting M2 macrophage polarization. It also enhances intestinal barrier integrity by upregulating tight junction proteins, such as zonula occludens-1, occludin, and claudin-2. PPAR: Peroxisome proliferator-activated receptor; ALD: Alcoholic liver disease; PLA2: Phospholipase A2; COX2: Cyclooxygenase-2; SOD1: Superoxide dismutase 1; CAT: Catalase; MMPs: Matrix metalloproteinases; TIMP-1: Tissue inhibitors of metalloproteinases; LPS: Lipopolysaccharides; TLR4: Toll-like receptor 4; TJPs: Tight junction proteins; ZO-1: Zonula occludens-1

Automatic matches of the figure's words to Homo sapiens gene names (unchecked): PPARA, SOD1, CAT, TLR4
